Ortholog: protein disulfide-isomerase A3
KEGG ortholog K08056
Symbol: PDIA3, GRP58
EC: 5.3.4.1

Pathways:
  Protein processing in endoplasmic reticulum (map04141)
  Antigen processing and presentation (map04612)
  Human cytomegalovirus infection (map05163)
  Herpes simplex virus 1 infection (map05168)
  Epstein-Barr virus infection (map05169)
  Human immunodeficiency virus 1 infection (map05170)

Functional classification:
  KEGG Orthology (KO) > Brite Hierarchies > Protein families: genetic information processing > Chaperones and folding catalysts
  KEGG Orthology (KO) > Brite Hierarchies > Protein families: genetic information processing > Membrane trafficking
  KEGG Orthology (KO) > Brite Hierarchies > Protein families: signaling and cellular processes > Exosome
  Enzymes > 5. Isomerases > 5.3  Intramolecular oxidoreductases > 5.3.4  Transposing S-S bonds > 5.3.4.1  protein disulfide-isomerase
  Chaperones and folding catalysts > Protein folding catalysts > Protein disulfide isomerase
  Membrane trafficking > Endoplasmic reticulum (ER) - Golgi transport > Forward pathways > PDI family proteins
  Exosome > Exosomal proteins > Exosomal proteins of breast cancer cells
  Exosome > Exosomal proteins > Exosomal proteins of colorectal cancer cells
  Exosome > Exosomal proteins > Exosomal proteins of bladder cancer cells

Genes in model organisms:
  Homo sapiens (human): PDIA3
  Mus musculus (house mouse): Pdia3
  Drosophila melanogaster (fruit fly): ERp60
  Caenorhabditis elegans (nematode): pdi-3
  Rattus norvegicus (rat): Pdia3
  Danio rerio (zebrafish): pdia3, pdia7, pdia8

Cross-references:
  GO: 0003756
  TC: 8.A.88.2.7

References:
  Williams DB. Beyond lectins: the calnexin/calreticulin chaperone system of the endoplasmic reticulum. J Cell Sci 119:615-23 (2006) doi:10.1242/jcs.02856
  Bourdi M et al. cDNA cloning and baculovirus expression of the human liver endoplasmic reticulum P58: characterization as a protein disulfide isomerase isoform, but not as a protease or a carnitine acyltransferase. Arch Biochem Biophys 323:397-403 (1995) PMID:7487104
